MNXR168558: reaction in the MetaNetX namespace

Reaction: a 1,2-diacyl-sn-glycero-3-phospho-(1D-myo-inositol) + ATP = a 1,2-diacyl-sn-glycero-3-phospho-(1D-myo-inositol-5-phosphate) + H(+) + ADP
Mass and charge balanced.
Compounds:
- a 1,2-diacyl-sn-glycero-3-phospho-(1D-myo-inositol) (MNXM1364165; chebi:57880), C11H16O13P*2, charge -1, SMILES [*]C(=O)OC[C@H](COP(=O)([O-])O[C@@H]1[C@H](O)[C@H](O)[C@@H](O)[C@H](O)[C@H]1O)OC([*])=O
- ATP (MNXM3; chebi:30616), C10H12N5O13P3, charge -4, SMILES NC1=NC=NC2=C1N=CN2[C@@H]1O[C@H](COP(=O)([O-])OP(=O)([O-])OP(=O)([O-])[O-])[C@@H](O)[C@H]1O
- a 1,2-diacyl-sn-glycero-3-phospho-(1D-myo-inositol-5-phosphate) (MNXM1370916; chebi:57795), C11H15O16P2*2, charge -3, SMILES [*]C(=O)OC[C@H](COP(=O)([O-])O[C@H]1[C@H](O)[C@@H](OP(=O)([O-])[O-])[C@H](O)[C@@H](O)[C@H]1O)OC([*])=O
- H(+) (MNXM1; mnx:PROTON), H, charge 1, SMILES [H+]
- ADP (MNXM40333; chebi:456216), C10H12N5O10P2, charge -3, SMILES NC1=NC=NC2=C1N=CN2[C@@H]1O[C@H](COP(=O)([O-])OP(=O)([O-])[O-])[C@@H](O)[C@H]1O

The same reaction in each source database:
- Rhea 44680: a 1,2-diacyl-sn-glycero-3-phospho-(1D-myo-inositol) + ATP = a 1,2-diacyl-sn-glycero-3-phospho-(1D-myo-inositol-5-phosphate) + ADP + H(+)
